# HCLS1
Organism: Homo sapiens
Identifier: P14317
Protein name: Hematopoietic lineage cell-specific protein

Regulation collected from pathway and interaction resources:
LYN (Tyrosine-protein kinase Lyn) activates HCLS1 [DOMINO, HPRD, InnateDB, NetworKIN, PhosphoNetworks, PhosphoPoint, PhosphoSite, REACH, SIGNOR, SPIKE, Sparser, Wang, iPTMnet, phosphoELM; PMID 15795233, 10066823, 7682714, 9104825, 17570479, 8578591, 9183008, 96108162, 23001182, 30537294, 16713569]
SYK (Tyrosine-protein kinase SYK) activates HCLS1 [HPRD, Li2012, PhosphoNetworks, PhosphoPoint, PhosphoSite, REACH, RLIMS-P, SIGNOR, SPIKE, Sparser, Wang, iPTMnet, phosphoELM; PMID 9104825, 8578591, 9183008, 96108162, 16782030, 18587398, 15795233, 21444687, 23001182, 25723543, 15166239]
FGR (Tyrosine-protein kinase Fgr) activates HCLS1 [HPRD, HPRD-phos, PhosphoNetworks, PhosphoPoint, PhosphoSite, RLIMS-P, SIGNOR, Wang, dbPTM, iPTMnet, phosphoELM; PMID 10066823, 8578591, 9104825, 9183008, 96108162, 8611520]
MAP4K1 (Mitogen-activated protein kinase kinase kinase kinase 1) acts on HCLS1 [HPRD, LMPID, PhosphoPoint, SPIKE; PMID 10233887, 21287358, 16713569]
ABL1 (Tyrosine-protein kinase ABL1) activates HCLS1 [SPIKE; PMID 18305217, 20841568]
CSNK2A1 (Casein kinase II subunit alpha) activates HCLS1 [HPRD, PhosphoNetworks, PhosphoPoint, PhosphoSite, SIGNOR, Wang, iPTMnet; PMID 10806407]
Signalling regulators without a cited paper, each activates HCLS1: AKT1, AURKB, BMPR1A, BMPR1B, BMX, BTK, BUB1, CHEK2, CSNK1E, EPHA3, FCER1A, FCER1G, HIPK1, MAP2K7, MAPKAPK5, MS4A2, NEK2, NEK3, NEK6, NEK9, PAK1, PIM1, PKN1, PRKAA1, PRKAA2, PRKACA, PRKACB, PRKCA, PRKCD, PRKCI, PRKCZ, PTK2B, RAF1, RPS6KA1, RPS6KA4, RPS6KA5, RPS6KB1, SGK1 [Wang]; CDK5, DYRK1B, DYRK3, DYRK4, FGFR1, FGFR4, FYN, GSK3B, HIPK4, PDIK1L, TNNI3K, TYK2, WEE1 [PhosphoNetworks, Wang]; CTNNA1 [KEGG]
FOXP3 (Forkhead box protein P3) regulates transcription of HCLS1 [HTRIdb; PMID 20554955]
Phosphorylation at Thr16 by CSNK2A1 [HPRD, KEA, PhosphoSite, SIGNOR; PMID 10806407]
Phosphorylation at Thr23 by CSNK2A1 [HPRD, KEA, PhosphoNetworks, PhosphoSite, SIGNOR; PMID 10806407]
Phosphorylation at Tyr222 by FGR [HPRD, KEA, PhosphoSite, RLIMS-P, SIGNOR, dbPTM, phosphoELM; PMID 10066823, 8611520]; LYN [HPRD, KEA, PhosphoSite, SIGNOR, phosphoELM; PMID 10066823]
Phosphorylation at Tyr378 by LYN [HPRD, KEA, PhosphoNetworks, PhosphoSite, REACH, SIGNOR, phosphoELM; PMID 17570479, 8578591, 9104825, 96108162]; SYK [HPRD, KEA, Li2012, PhosphoNetworks, PhosphoSite, REACH, SIGNOR, Sparser, phosphoELM; PMID 8578591, 9104825, 96108162, 25723543]
Phosphorylation at Tyr397 by SYK [HPRD, KEA, Li2012, PhosphoNetworks, PhosphoSite, REACH, RLIMS-P, SIGNOR, Sparser, phosphoELM; PMID 8578591, 9104825, 9183008, 96108162, 15795233, 21444687, 23001182, 25723543]; LYN [HPRD, KEA, PhosphoNetworks, PhosphoSite, SIGNOR, Sparser, phosphoELM; PMID 8578591, 9104825, 9183008, 96108162, 23001182, 30537294]; FGR [HPRD, KEA, PhosphoNetworks, PhosphoSite, phosphoELM; PMID 8578591, 9104825, 9183008, 96108162]
Binding partners, no direction known: ACTR2 [HPRD, SPIKE; PMID 12534372, 16713569]; CASP3 [BioGRID, HINT, HPRD, Lit-BM-17, SPIKE; PMID 11988074, 11689006, 25241761, 16713569]; CD79A [HPRD, SPIKE; PMID 7927516, 16713569]; QKI [HPRD, SPIKE; PMID 16713569]; SH2D4A [HPRD, HuRI, IntAct, SPIKE; PMID 16189514, 25416956, 31515488, 32296183, 16713569]

Intercellular roles and location: intracellular
NetPath pathways: B cell receptor (BCR); Interleukin-5 (IL-5)